A biochemical reaction

[Equation]
5alpha-Pregnane-3alpha,17alpha-diol-20-one + [Reduced NADPH---hemoprotein reductase] + Oxygen <=> Androsterone + Acetate + [Oxidized NADPH---hemoprotein reductase] + H2O

[Compounds]
  H2O (C00001, H2O)
  Oxygen (C00007, O2)
  Acetate (C00033, C2H4O2)
  Androsterone (C00523, C19H30O2)
  [Reduced NADPH---hemoprotein reductase] (C03024)
  [Oxidized NADPH---hemoprotein reductase] (C03161)
  5alpha-Pregnane-3alpha,17alpha-diol-20-one (C22832, C21H34O3)

[Substrate-product pairs]
  Androsterone / 5alpha-Pregnane-3alpha,17alpha-diol-20-one (RC00607)

[Pathways]
  Steroid hormone biosynthesis (map00140)
  Metabolic pathways (map01100)

[Modules]
  C19-Steroid hormone biosynthesis (androgen backdoor pathway), pregnenolone => androsterone => dihydrotestosterone (M00977)

The reaction described above: 5alpha-pregnane-3alpha,17alpha-diol-20-one,NADPH---hemoprotein reductase:oxygen oxidoreductase (17alpha-hydroxylating, acetate-releasing)
KEGG reaction R13218

[Enzymes]
  4.1.2.31 Deleted entry (EC 1.14.14.32)

[Orthologs]
  steroid 17alpha-monooxygenase / 17alpha-hydroxyprogesterone deacetylase (CYP17A, K00512): human CYP17A1
